A biosynthetic gene cluster
Organism: Penicillium roqueforti (NCBI taxon 5082)
Biosynthetic class: PKS
Locus: KU234531.1, positions 1-23320. Evidence linking the locus to the compound: Gene expression correlated with compound production
Annotation: completeness unknown, quality questionable.

Genes, in cluster order
- mpaH (API82667.1): putative hydrolase
- mpaG (API82668.1): putative O-methyltransferase. predicted role: biosynthetic, additional
- mpaF (API82669.1): putative inosine monophosphate dehydrogenase
- mpaDE (API82670.1): putative P450 monooxygenase and putative metallo-beta-lactamase superfamily II. predicted role: biosynthetic, additional; domains p450
- mpaC (API82671.1): putative polyketide synthase. predicted role: biosynthetic; domain order SAT - PKS_KS(Iterative-KS) - PKS_AT - PKS_DH - PP-binding - cMT
- mpaB (API82672.1): putative dephospho-CoA kinase
- mpaA (API82673.1): putative prenyl transferase

References: PMID 27889155

This cluster makes mycophenolic acid (MIBiG BGC0002616).

Compounds
- mycophenolic acid: SMILES CC1=C(C(=C(C2=C1COC2=O)O)C/C=C(\C)/CCC(=O)O)OC; database ids npatlas:NPA015757